molinate
organism not stated, Comparative Toxicogenomics Database, MeSH C009821

Molinate results in decreased activity of protein:
- ACHE (PMID 21251949)
